Candidate Homo sapiens genes, from OCR of the figure and alias matching: HK2, G6PD, FBP1, PFKP, TALDO1, ALDOA, GPD1, GPD2, TKT, GAPDH

Caption: Changes in upper glycolysis, glycerolipid metabolism and pentose phosphate pathway during aging. Q-values are false discovery corrected p-values of a t-test comparing metabolite intensities of old and young skin samples. Adjusted p-values (adj.p) in A-C) are FDR-corrected p-values from a differential analysis
Paper: An integrative metabolomics and transcriptomics study to identify metabolic alterations in aged skin of humans in vivo. Andreas Kuehne, et al. BMC Genomics. 2017;18:169. PMC5312537, Fig. 6
Pathway figure: Changes in upper glycolysis, glycerolipid metabolism and pentose phosphate pathway during aging
